quindoxin
Mus musculus, Comparative Toxicogenomics Database, MeSH C003282

Effects on cell and tissue processes:
- [bisphenol F affects heterocycle metabolic process] which results in increased abundance of quindoxin, in Liver (PMID 38685157)
